Nucleotide interconversion in Homo sapiens (part 1 of 2)
Subsystem of Recon3D, a genome-scale metabolic model of Homo sapiens, version 3.01. It holds 178 reactions and 118 genes.

1. Adenylate Kinase, Mitochondrial, EC 2.7.4.3
   ATP + AMP ⇌ 2 ADP  (mitochondrion)
   Genes: AK4 or AK4 or AK2 or AK2 or AK2 or AK4
   Evidence: PMID 11485571, 195572, 8843353, 9434148

2. Adenylate Cyclase, EC 4.6.1.1
   ATP → Diphosphate + 3,5-Cyclic Adenosine Monophosphate  (cytosol)
   Genes: ADCY6 or ADCY10 or ADCY3 or ADCY6 or ADCY8 or ADCY2 or ADCY7 or ADCY1 or ADCY4 or ADCY9 or ADCY5
   Evidence: PMID 10481931, 11299302, 11423534, 11840511, 12503609, 12609998, 12623444, 1427768, 14996950, 15547246, 7860067, 7959689, 8076676

3. 3', 5'-Cyclic-Nucleotide Phosphodiesterase, EC 3.1.4.17
   H2O + 3,5-Cyclic Adenosine Monophosphate → H+ + AMP  (cytosol)
   Genes: PDE3A or PDE4B or PDE8A or PDE1B or PDE7A or PDE4C or PDE7A or PDE1C or PDE4D or PDE1A or PDE3B or PDE8A or PDE10A or PDE8A or PDE3B or PDE4A or PDE2A or PDE1A or PDE8A or PDE8A or PDE7B or PDE11A or PDE8B
   Evidence: PMID 10725373, 10872825, 10906126, 10952971, 11050148, 11114167, 12038792, 12135876, 12154085, 12388353, 12681444, 12764607, 14604994, 15147193, 15272012, 15480303, 8884271, 9210593, 9419816

4. Adenosine Kinase, Mitochondrial, EC 2.7.1.20
   ATP + Adenosine → H+ + ADP + AMP  (mitochondrion)

5. ADPglucose Diphosphatase, EC 3.6.1.21
   H2O + Adenosine Diphosphoglucose → 2 H+ + AMP + D-Glucose 1-Phosphate  (cytosol)
   Genes: NUDT5
   Evidence: PMID 10567213, 10722730, 12717453
   Note: Based on Yang  et al, JBC, 2000, 275, 8844-8853

6. ADPmannose Diphosphatase, EC 3.6.1.21
   H2O + Adenosine-5'-Diphosphate-D-Mannose → 2 H+ + AMP + D-Mannose 1-Phosphate  (cytosol)
   Genes: NUDT5
   Evidence: PMID 10567213, 10722730, 12717453
   Note: Based on Yang  et al, JBC, 2000, 275, 8844-8853 IT

7. ADPribose Diphosphatase, Mitochondrial, EC 3.6.1.13
   H2O + Adenosine-5'-Diphosphate-Ribose → 2 H+ + AMP + Alpha-D-Ribose 5-Phosphate  (mitochondrion)
   Genes: NUDT9 or NUDT9 or NUDT9
   Evidence: PMID 12427752, 12948489, 15347676

8. Adenosine Monophosphate Deaminase, EC 3.5.4.6
   H2O + H+ + AMP → Ammonium + Inosine-5'-Monophosphate  (cytosol)
   Genes: AMPD2 or AMPD1 or AMPD2 or AMPD3 or AMPD2
   Evidence: PMID 1400401, 2345176

9. Adenylosuccinate Synthase, EC 6.3.4.4
   L-Aspartate + GTP + Inosine-5'-Monophosphate → 2 H+ + Orthophosphate + GDP + N6-(1,2-Dicarboxyethyl)-Adenosine Monophosphate  (cytosol)
   Genes: ADSS2 or ADSS1 or ADSS1
   Evidence: PMID 1592113

10. Adenylosuccinate Lyase, EC 4.3.2.2
   N6-(1,2-Dicarboxyethyl)-Adenosine Monophosphate → AMP + Fumarate  (cytosol)
   Genes: ADSL or ADSL
   Evidence: PMID 1302001, 2004782

11. Adentylate Kinase (GTP), EC 2.7.4.3
   AMP + GTP ⇌ ADP + GDP  (cytosol)
   Genes: AK5 or AK5
   Evidence: PMID 9434148

12. Cytidylate Kinase (CMP) (GTP)
   GTP + Cytidine 5'-Monophosphate ⇌ GDP + Cytidine-5'-DIphosphate  (cytosol)
   Genes: AK5 or AK5
   Evidence: PMID 10215863

13. Cytidylate Kinase (CMP, dGTP), EC 2.7.4.14
   Cytidine 5'-Monophosphate + Deoxyguanosine-5'-Triphosphate ⇌ Cytidine-5'-DIphosphate + Deoxyguanosine-5'-Diphosphate  (cytosol)
   Genes: CMPK1
   Evidence: PMID 10462544, 11912132

14. Cytidylate Kinase (dCMP), EC 2.7.4.14
   Cytidine-5'-Triphosphate + Deoxycytidylic Acid ⇌ Cytidine-5'-DIphosphate + Deoxycytidine-5'-Diphosphate  (cytosol)
   Genes: CMPK1
   Evidence: PMID 10462544, 11912132

15. Cytidylate Kinase (CMP, CTP), EC 2.7.4.14
   Cytidine 5'-Monophosphate + Cytidine-5'-Triphosphate ⇌ 2 Cytidine-5'-DIphosphate  (cytosol)
   Genes: CMPK1
   Evidence: PMID 10462544, 11912132

16. Cytidylate Kinase (CMP, UTP), EC 2.7.4.14
   Cytidine 5'-Monophosphate + Uridine-5'-TrIphosphate ⇌ Uridine Diphosphate + Cytidine-5'-DIphosphate  (cytosol)
   Genes: CMPK1
   Evidence: PMID 10462544, 11912132

17. Cytidylate Kinase (CMP, dATP), EC 2.7.4.14
   Deoxyadenosine Triphosphate + Cytidine 5'-Monophosphate ⇌ Deoxyadenosine Diphosphate + Cytidine-5'-DIphosphate  (cytosol)
   Genes: CMPK1
   Evidence: PMID 10462544, 11912132

18. Cytidylate Kinase (CMP, dCTP), EC 2.7.4.14
   Cytidine 5'-Monophosphate + Deoxycytidine-5'-Triphosphate ⇌ Cytidine-5'-DIphosphate + Deoxycytidine-5'-Diphosphate  (cytosol)
   Genes: CMPK1
   Evidence: PMID 10462544, 11912132

19. UMP Kinase (CTP), EC 2.7.4.14
   Cytidine-5'-Triphosphate + Uridine-5'-Monophosphate ⇌ Uridine Diphosphate + Cytidine-5'-DIphosphate  (cytosol)
   Genes: CMPK1
   Evidence: PMID 10462544, 11912132

20. Nucleoside-Diphosphate Kinase (ATP:CDP), EC 2.7.4.6
   ATP + Cytidine-5'-DIphosphate ⇌ ADP + Cytidine-5'-Triphosphate  (cytosol)
   Genes: NME3 or (NME2 and NME1) or NME6 or NME7 or NME7 or (NME2 and NME1)

21. 2-Deoxyadenosine 5-Diphosphate:Oxidized-Thioredoxin 2-Oxidoreductase, EC 1.17.4.1
   H2O + Deoxycytidine-5'-Triphosphate + Oxidized Thioredoxin ⇌ Cytidine-5'-Triphosphate + Reduced Thioredoxin  (cytosol)
   Genes: RRM2B and RRM1 and RRM2
   Evidence: PMID 6121703, 8074691

22. 2-Deoxyadenosine 5-Diphosphate:Oxidized-Thioredoxin 2-Oxidoreductase, EC 1.17.4.1
   H2O + Deoxyguanosine-5'-Triphosphate + Oxidized Thioredoxin ⇌ GTP + Reduced Thioredoxin  (cytosol)
   Genes: RRM2B and RRM1 and RRM2
   Evidence: PMID 6121703, 8074691

23. Cytidylate Kinase (dCMP) (GTP)
   GTP + Deoxycytidylic Acid ⇌ GDP + Deoxycytidine-5'-Diphosphate  (cytosol)
   Genes: AK5 or AK5
   Evidence: PMID 10215863

24. Cytidylate Kinase (dCMP, dGTP), EC 2.7.4.14
   Deoxyguanosine-5'-Triphosphate + Deoxycytidylic Acid ⇌ Deoxyguanosine-5'-Diphosphate + Deoxycytidine-5'-Diphosphate  (cytosol)
   Genes: CMPK1
   Evidence: PMID 10462544, 11912132

25. Cytidylate Kinase (dCMP, dCTP), EC 2.7.4.14
   Deoxycytidylic Acid + Deoxycytidine-5'-Triphosphate ⇌ 2 Deoxycytidine-5'-Diphosphate  (cytosol)
   Genes: CMPK1
   Evidence: PMID 10462544, 11912132

26. Cytidylate Kinase (dCMP, dATP), EC 2.7.4.14
   Deoxyadenosine Triphosphate + Deoxycytidylic Acid ⇌ Deoxyadenosine Diphosphate + Deoxycytidine-5'-Diphosphate  (cytosol)
   Genes: CMPK1
   Evidence: PMID 10462544, 11912132

27. Adenylate Kinase (D Form), EC 2.7.4.3
   Deoxyadenosine Monophosphate + Deoxyadenosine Triphosphate ⇌ 2 Deoxyadenosine Diphosphate  (cytosol)
   Genes: AK5 or AK5
   Evidence: PMID 10215863
   Note: Inorganic triphosphate can also act as donor  This form was added for Staph based on KEGG evidence (SAB)

28. UMP Kinase (dATP), EC 2.7.4.14
   Deoxyadenosine Triphosphate + Uridine-5'-Monophosphate ⇌ Uridine Diphosphate + Deoxyadenosine Diphosphate  (cytosol)
   Genes: CMPK1
   Evidence: PMID 10462544, 11912132

29. Nucleoside-Diphosphate Kinase (ATP:dADP), EC 2.7.4.6
   ATP + Deoxyadenosine Diphosphate ⇌ ADP + Deoxyadenosine Triphosphate  (cytosol)
   Genes: (NME3) or (NME2 and NME1) or (NME6) or (NME7) or (NME7) or (NME2 and NME1)

30. 2-Deoxyadenosine 5-Diphosphate:Oxidized-Thioredoxin 2-Oxidoreductase, EC 1.17.4.1
   H2O + Deoxyadenosine Triphosphate + Oxidized Thioredoxin → ATP + Reduced Thioredoxin  (cytosol)
   Genes: RRM2B and RRM1 and RRM2
   Evidence: PMID 6121703, 8074691

31. 2-Deoxyadenosine 5-Diphosphate:Oxidized-Thioredoxin 2-Oxidoreductase, EC 1.17.4.1
   H2O + Deoxyuridine-5'-Triphosphate + Oxidized Thioredoxin ⇌ Uridine-5'-TrIphosphate + Reduced Thioredoxin  (cytosol)
   Genes: RRM2B and RRM1 and RRM2
   Evidence: PMID 6121703, 8074691

32. Ribonucleoside-Diphosphate Reductase (ADP), EC 1.17.4.1
   ADP + Reduced Thioredoxin → H2O + Deoxyadenosine Diphosphate + Oxidized Thioredoxin  (cytosol)
   Genes: (RRM1 and RRM2) or RRM2B
   Evidence: PMID 14729598

33. ATP:AMP Phosphotransferase Ec:2.7.4.11
   ATP + Deoxyadenosine Monophosphate ⇌ ADP + Deoxyadenosine Diphosphate  (cytosol)
   Genes: AK2 or AK1 or AK7 or AK5 or AK4 or 100507855.1
   Evidence: PMID 11768308

34. Thioredoxin Reductase (NADPH), EC 1.8.1.9
   H+ + NADPH + Oxidized Thioredoxin → NADP+ + Reduced Thioredoxin  (cytosol)
   Genes: TXNRD1 or TXNRD1 or TXNRD1 or TXNRD1
   Evidence: PMID 8577704, 8999974

35. Ribonucleoside-Diphosphate Reductase (GDP), EC 1.17.4.1
   GDP + Reduced Thioredoxin → H2O + Deoxyguanosine-5'-Diphosphate + Oxidized Thioredoxin  (cytosol)
   Genes: (RRM1 and RRM2) or RRM2B
   Evidence: PMID 14729598

36. UMP Kinase (dGTP), EC 2.7.4.14
   Deoxyguanosine-5'-Triphosphate + Uridine-5'-Monophosphate ⇌ Uridine Diphosphate + Deoxyguanosine-5'-Diphosphate  (cytosol)
   Genes: CMPK1
   Evidence: PMID 10462544, 11912132

37. Deoxyguanylate Kinase (dGMP:ATP), EC 2.7.4.12, 2.7.4.13, 2.7.4.8
   ATP + Dgmp ⇌ ADP + Deoxyguanosine-5'-Diphosphate  (cytosol)
   Genes: GUK1

38. Nucleoside-Diphosphate Kinase (ATP:dGDP), EC 2.7.4.6
   ATP + Deoxyguanosine-5'-Diphosphate ⇌ ADP + Deoxyguanosine-5'-Triphosphate  (cytosol)
   Genes: NME3 or (NME2 and NME1) or NME6 or NME7 or NME7 or (NME2 and NME1)

39. Cytidylate Kinase (dCMP, UTP), EC 2.7.4.14
   Deoxycytidylic Acid + Uridine-5'-TrIphosphate ⇌ Uridine Diphosphate + Deoxycytidine-5'-Diphosphate  (cytosol)
   Genes: CMPK1
   Evidence: PMID 10462544, 11912132

40. Nucleoside-Diphosphatase (dCDP), EC 3.6.1.6
   H2O + Deoxycytidine-5'-Diphosphate → H+ + Orthophosphate + Deoxycytidylic Acid  (cytosol)
   Genes: DCTPP1

41. Cytidylate Kinase (dCMP), EC 2.7.4.14
   ATP + Deoxycytidylic Acid ⇌ ADP + Deoxycytidine-5'-Diphosphate  (cytosol)
   Genes: CMPK1

42. UMP Kinase (dCTP), EC 2.7.4.14
   Deoxycytidine-5'-Triphosphate + Uridine-5'-Monophosphate ⇌ Uridine Diphosphate + Deoxycytidine-5'-Diphosphate  (cytosol)
   Genes: CMPK1
   Evidence: PMID 10462544, 11912132

43. Nucleoside-Diphosphate Kinase (ATP:dCDP), EC 2.7.4.6
   ATP + Deoxycytidine-5'-Diphosphate ⇌ ADP + Deoxycytidine-5'-Triphosphate  (cytosol)
   Genes: (NME3) or (NME2 and NME1) or (NME6) or (NME7) or (NME7) or (NME2 and NME1)

44. UMP Kinase (UTP), EC 2.7.4.14
   Uridine-5'-TrIphosphate + Uridine-5'-Monophosphate ⇌ 2 Uridine Diphosphate  (cytosol)
   Genes: CMPK1
   Evidence: PMID 10462544, 11912132

45. UMP Kinase (GTP), EC 2.7.4.14
   GTP + Uridine-5'-Monophosphate ⇌ Uridine Diphosphate + GDP  (cytosol)
   Genes: CMPK1
   Evidence: PMID 10462544, 11912132

46. Guanylate Kinase (GMP:ATP), EC 2.7.4.8
   ATP + Guanosine-5'-Monophosphate ⇌ ADP + GDP  (cytosol)
   Genes: GUK1

47. Nucleoside-Diphosphate Kinase (ATP:GDP), EC 2.7.4.6
   ATP + GDP ⇌ ADP + GTP  (cytosol)
   Genes: NME3 or (NME2 and NME1) or NME6 or NME7 or NME7 or (NME2 and NME1)

48. Guanylate Cyclase, EC 4.6.1.2
   GTP → 3,5-Cyclic Guanosine Monophosphate + Diphosphate  (cytosol)
   Genes: (GUCY1A2 and GUCY1B1) or NPR2 or (GUCY1A1 and GUCY1B2) or GUCY2F or NPR2 or GUCY2C or NPR1 or (GUCY1A2 and GUCY1B2) or GUCY2D or (GUCY1A1 and GUCY1B1)
   Evidence: PMID 10449911, 10777682, 11565546, 11851379, 1352257, 14748740, 15371450, 7601467, 7761400, 7777544, 7954658, 8838319, 9097965, 9742212

49. 3', 5'-Cyclic-Nucleotide Phosphodiesterase, EC 3.1.4.17
   H2O + 3,5-Cyclic Guanosine Monophosphate → H+ + Guanosine-5'-Monophosphate  (cytosol)
   Genes: (PDE3A) or (PDE6C) or (PDE9A) or (PDE11A) or (PDE9A) or (PDE1A) or (PDE9A) or (PDE9A) or (PDE5A) or (PDE10A) or (PDE9A) or (PDE6A and PDE6B and PDE6H) or (PDE3B) or (PDE9A) or (PDE9A) or (PDE1C) or (PDE1A) or (PDE2A) or (PDE9A) or (PDE1B) or (PDE9A) or (PDE9A) or (PDE9A) or (PDE5A) or (PDE9A) or (PDE9A) or (PDE9A) or (PDE9A) or (PDE3B) or (PDE5A) or (PDE9A) or (PDE6A and PDE6C and PDE6B and PDE6D and PDE6G) or (PDE9A)
   Evidence: PMID 10952971, 12038792, 12135876, 12154085, 12565835, 14527714, 14604994, 15147193, 15272012, 15480303, 8786098, 8884271, 9210593, 9419816, 9624146, 9716380

50. GMP Reductase, EC 1.7.1.7
   2 H+ + NADPH + Guanosine-5'-Monophosphate → Ammonium + NADP+ + Inosine-5'-Monophosphate  (cytosol)
   Genes: GMPR or GMPR2 or GMPR2 or GMPR2
   Evidence: PMID 12009299, 8188226

51. IMP Dehydrogenase, EC 1.1.1.205
   H2O + NAD+ + Inosine-5'-Monophosphate → H+ + NADH + Xanthylic Acid  (cytosol)
   Genes: IMPDH1 or IMPDH2 or IMPDH1
   Evidence: PMID 16464785

52. GMP Synthase, EC 6.3.5.2
   H2O + ATP + L-Glutamine + Xanthylic Acid → 2 H+ + L-Glutamate + AMP + Diphosphate + Guanosine-5'-Monophosphate  (cytosol)
   Genes: GMPS

53. 5'-Nucleotidase (GMP), EC 3.1.3.5
   H2O + Guanosine-5'-Monophosphate → Orthophosphate + Guanosine  (cytosol)
   Genes: NT5C2 or NT5C1A or NT5C3A or NT5E or NT5C1B
   Evidence: PMID 8450671
   Note: Wide specificity for 5'-nucleotides Also see EC 3.1.3.31

54. Guanosine Aminohydrolase, EC 3.5.4.15
   H2O + H+ + Guanosine ⇌ Ammonium + Xanthosine  (cytosol)
   Evidence: PMID 10348987, 14725335

55. Purine-Nucleoside Phosphorylase (Xanthosine), EC 2.4.2.-, 2.4.2.1
   Orthophosphate + Xanthosine ⇌ Xanthine + Alpha-D-Ribose 1-Phosphate  (cytosol)
   Genes: PNP
   Evidence: PMID 6087295, 9305963
   Note: Specificity not completely determined. Can also catalyse ribosyltransferase reactions of the type catalysed by EC 2.4.2.5, nucleoside ribosyltransferasextsn

56. Purine-Nucleoside Phosphorylase (Adenosine), EC 2.4.2.1
   Orthophosphate + Adenosine ⇌ Adenine + Alpha-D-Ribose 1-Phosphate  (cytosol)
   Genes: PNP
   Evidence: PMID 6087295, 9305963
   Note: Specificity not completely determined. Can also catalyse ribosyltransferase reactions of the type catalysed by EC 2.4.2.5, nucleoside ribosyltransferase

57. Xanthine:NAD+ Oxidoreductase, EC 1.17.1.4
   H2O + NAD+ + Hypoxanthine ⇌ H+ + NADH + Xanthine  (cytosol)
   Genes: XDH
   Evidence: PMID 2713424, 8248161

58. 5'-Nucleotidase (XMP), EC 3.1.3.5
   H2O + Xanthylic Acid → Orthophosphate + Xanthosine  (cytosol)
   Genes: NT5C2 or NT5C or NT5C1B or NT5C1B or NT5C1A or NT5C3A or NT5E
   Evidence: PMID 15699053
   Note: Wide specificity for 5'-nucleotides Also see EC 3.1.3.31. Rat

59. Nucleoside-Diphosphate Kinase (ATP:UDP), EC 2.7.4.6
   ATP + Uridine Diphosphate ⇌ ADP + Uridine-5'-TrIphosphate  (cytosol)
   Genes: NME3 or (NME2 and NME1) or NME6 or NME7 or NME7 or (NME2 and NME1)

60. CTP Synthase (NH3), EC 6.3.4.2
   Ammonium + ATP + Uridine-5'-TrIphosphate → 2 H+ + ADP + Orthophosphate + Cytidine-5'-Triphosphate  (cytosol)
   Genes: CTPS1 or CTPS2

61. Ribonucleoside-Diphosphate Reductase (UDP), EC 1.17.4.1
   Uridine Diphosphate + Reduced Thioredoxin → H2O + Deoxyuridine-5'-Diphosphate + Oxidized Thioredoxin  (cytosol)
   Genes: (RRM1 and RRM2) or RRM2B
   Evidence: PMID 14729598

62. Nucleoside-Diphosphatase (dUDP), EC 3.6.1.6
   H2O + Deoxyuridine-5'-Diphosphate → H+ + Orthophosphate + Deoxyuridine-5'-Monophosphate  (cytosol)
   Genes: DTYMK

63. ATP:dUMP Phosphotransferase, EC 3.2.1.18
   ATP + Deoxyuridine-5'-Monophosphate ⇌ ADP + Deoxyuridine-5'-Diphosphate  (cytosol)
   Evidence: PMID 22041191
   Note: taken from adipocyte model

64. DUTP:Cytidine 5-Phosphotransferase, EC 2.7.1.48
   Cytidine + Deoxyuridine-5'-Triphosphate ⇌ H+ + Cytidine 5'-Monophosphate + Deoxyuridine-5'-Diphosphate  (cytosol)
   Genes: UCK1 or UCK2
   Evidence: PMID 11306702, 9923963

65. Cytidylate Kinase (CMP), EC 2.7.4.14, 2.7.4.25
   ATP + Cytidine 5'-Monophosphate ⇌ ADP + Cytidine-5'-DIphosphate  (cytosol)
   Genes: CMPK1

66. Ribonucleoside-Diphosphate Reductase (CDP), EC 1.17.4.1
   Cytidine-5'-DIphosphate + Reduced Thioredoxin → H2O + Deoxycytidine-5'-Diphosphate + Oxidized Thioredoxin  (cytosol)
   Genes: (RRM1 and RRM2) or RRM2B
   Evidence: PMID 14729598

67. DUTP:Uridine 5-Phosphotransferase, EC 2.7.1.48
   Uridine + Deoxyuridine-5'-Triphosphate ⇌ H+ + Deoxyuridine-5'-Diphosphate + Uridine-5'-Monophosphate  (cytosol)
   Genes: UCK1 or UCK2 or UCKL1
   Evidence: PMID 11306702, 11494055, 64250, 9923963

68. Nucleoside-Diphosphate Kinase (ATP:dUDP), EC 2.7.4.6
   ATP + Deoxyuridine-5'-Diphosphate ⇌ ADP + Deoxyuridine-5'-Triphosphate  (cytosol)
   Genes: (NME3) or (NME2 and NME1) or (NME6) or (NME7) or (NME7) or (NME2 and NME1)

69. UMP Kinase, EC 2.7.4.14, 2.7.4.22, 2.7.4.4
   ATP + Uridine-5'-Monophosphate ⇌ ADP + Uridine Diphosphate  (cytosol)
   Genes: CMPK1

70. Thymidylate Synthase, EC 2.1.1.45
   5,10-Methylenetetrahydrofolate + Deoxyuridine-5'-Monophosphate → 7,8-Dihydrofolate + Deoxythymidine-5'-Phosphate  (cytosol)
   Genes: TYMS
   Evidence: PMID 14967037, 2243092

71. DTMP Kinase, EC 2.7.4.12, 2.7.4.13, 2.7.4.9
   ATP + Deoxythymidine-5'-Phosphate → ADP + Deoxythymidine-5'-Diphosphate  (cytosol)
   Genes: DTYMK

72. Nucleoside-Diphosphate Kinase (ATP:dTDP), EC 2.7.4.6
   ATP + Deoxythymidine-5'-Diphosphate ⇌ ADP + Deoxythymidine-5'-Triphosphate  (cytosol)
   Genes: (NME3) or (NME2 and NME1) or (NME6) or (NME7) or (NME7) or (NME2 and NME1)

73. Ap4A Hydrolase, Asymmetrically, EC 3.6.1.17
   H2O + P(1),P(4)-Bis(5-Adenosyl) Tetraphosphate → 2 H+ + ATP + AMP  (cytosol)
   Genes: NUDT2 or NUDT2 or NUDT2
   Evidence: PMID 7767787, 9479504

74. ATP Diphosphohydrolase, EC 3.6.1.5
   2 H2O + ATP → 2 H+ + 2 Orthophosphate + AMP  (extracellular space)
   Genes: ENTPD2 or ENTPD2 or ENTPD1 or ENTPD3 or ENTPD6 or ENTPD5
   Evidence: PMID 8955160, 9676430

75. ATP Diphosphohydrolase, EC 3.6.1.5
   H2O + ADP → H+ + Orthophosphate + AMP  (extracellular space)
   Genes: ENTPD2 or ENTPD2 or ENTPD1 or ENTPD3 or ENTPD6 or ENTPD5 or ENTPD8
   Evidence: PMID 8955160, 9676430

76. ATPcytidine 5-Phosphotransferase, EC 2.7.1.213, 2.7.1.48
   ATP + Cytidine → H+ + ADP + Cytidine 5'-Monophosphate  (cytosol)
   Genes: UCK2 or UCK1

77. Cytidine Kinase (ATP), Mitochondrial, EC 2.7.1.213, 2.7.1.48
   ATP + Cytidine → H+ + ADP + Cytidine 5'-Monophosphate  (mitochondrion)

78. Cytidylate Kinase (CMP), Mitochondrial, EC 2.7.4.14
   ATP + Cytidine 5'-Monophosphate ⇌ ADP + Cytidine-5'-DIphosphate  (mitochondrion)
   Genes: CMPK2
   Evidence: PMID 17999954
   Note: No evidence in the mitochondrion

79. Nucleoside-Diphosphate Kinase (ATP:CDP), Mitochondrial, EC 2.7.4.6
   ATP + Cytidine-5'-DIphosphate ⇌ ADP + Cytidine-5'-Triphosphate  (mitochondrion)
   Genes: NME4 or NME6
   Evidence: PMID 9099850
   Note: Many nucleoside diphosphates (eight described) can act as acceptors. While many ribo- and deoxyribonucleoside triphosphates can act as donors, only ATP is chosen as a donor to minimize the number of total reactions.

80. Cytidine Deaminase, Nuclear, EC 3.5.4.5
   H2O + H+ + Cytidine → Ammonium + Uridine  (nucleus)
   Genes: AICDA
   Evidence: PMID 15087440

81. Cytidylate Kinase (CMP), Nuclear, EC 2.7.4.14
   ATP + Cytidine 5'-Monophosphate ⇌ Cytidine-5'-DIphosphate + ADP  (nucleus)
   Genes: CMPK1
   Evidence: PMID 10462544, 11912132

82. Cytidylate Kinase (CMP, dGTP), Nuclear, EC 2.7.4.14
   Cytidine 5'-Monophosphate + Deoxyguanosine-5'-Triphosphate ⇌ Cytidine-5'-DIphosphate + Deoxyguanosine-5'-Diphosphate  (nucleus)
   Genes: CMPK1
   Evidence: PMID 10462544, 11912132

83. Cytidylate Kinase (dCMP, CTP), Nuclear, EC 2.7.4.14
   Cytidine-5'-Triphosphate + Deoxycytidylic Acid ⇌ Cytidine-5'-DIphosphate + Deoxycytidine-5'-Diphosphate  (nucleus)
   Genes: CMPK1
   Evidence: PMID 10462544, 11912132

84. Cytidylate Kinase (CMP), Nuclear, EC 2.7.4.14
   Cytidine 5'-Monophosphate + GTP ⇌ Cytidine-5'-DIphosphate + GDP  (nucleus)
   Genes: CMPK1
   Evidence: PMID 10462544

85. Cytidylate Kinase (CMP, CTP), Nuclear, EC 2.7.4.14
   Cytidine-5'-Triphosphate + Cytidine 5'-Monophosphate ⇌ 2 Cytidine-5'-DIphosphate  (nucleus)
   Genes: CMPK1
   Evidence: PMID 10462544, 11912132

86. Cytidylate Kinase (CMP, UTP), Nuclear, EC 2.7.4.14
   Cytidine 5'-Monophosphate + Uridine-5'-TrIphosphate ⇌ Cytidine-5'-DIphosphate + Uridine Diphosphate  (nucleus)
   Genes: CMPK1
   Evidence: PMID 10462544, 11912132

87. Cytidylate Kinase (CMP, dATP), Nuclear, EC 2.7.4.14
   Cytidine 5'-Monophosphate + Deoxyadenosine Triphosphate ⇌ Cytidine-5'-DIphosphate + Deoxyadenosine Diphosphate  (nucleus)
   Genes: CMPK1
   Evidence: PMID 10462544, 11912132

88. Cytidylate Kinase (CMP, dCTP), Nuclear, EC 2.7.4.14
   Cytidine 5'-Monophosphate + Deoxycytidine-5'-Triphosphate ⇌ Cytidine-5'-DIphosphate + Deoxycytidine-5'-Diphosphate  (nucleus)
   Genes: CMPK1
   Evidence: PMID 10462544, 11912132

89. Nucleoside-Diphosphate Kinase (ATP:CDP), Nuclear, EC 2.7.4.6
   ATP + Cytidine-5'-DIphosphate ⇌ Cytidine-5'-Triphosphate + ADP  (nucleus)
   Genes: (NME2 and NME1) or (NME1 and NME2)
   Evidence: PMID 7050910
   Note: Many nucleoside diphosphates (eight described) can act as acceptors. While many ribo- and deoxyribonucleoside triphosphates can act as donors, only ATP is chosen as a donor to minimize the number of total reactions.. Presence in the nucleus

90. UMP Kinase (CTP), Nuclear, EC 2.7.4.14
   Cytidine-5'-Triphosphate + Uridine-5'-Monophosphate ⇌ Cytidine-5'-DIphosphate + Uridine Diphosphate  (nucleus)
   Genes: CMPK1
   Evidence: PMID 10462544, 11912132

91. Cytidylate Kinase (dCMP, CTP), Nuclear, EC 2.7.4.14
   Deoxycytidylic Acid + Uridine-5'-TrIphosphate ⇌ Deoxycytidine-5'-Diphosphate + Uridine Diphosphate  (nucleus)
   Genes: CMPK1
   Evidence: PMID 10462544, 11912132

92. Cytidylate Kinase (dCMP, dGTP), Nuclear, EC 2.7.4.14
   Deoxyguanosine-5'-Triphosphate + Deoxycytidylic Acid ⇌ Deoxyguanosine-5'-Diphosphate + Deoxycytidine-5'-Diphosphate  (nucleus)
   Genes: CMPK1
   Evidence: PMID 10462544, 11912132

93. Cytidylate Kinase (dCMP, dCTP), Nuclear, EC 2.7.4.14
   Deoxycytidylic Acid + Deoxycytidine-5'-Triphosphate ⇌ 2 Deoxycytidine-5'-Diphosphate  (nucleus)
   Genes: CMPK1
   Evidence: PMID 10462544, 11912132

94. Cytidylate Kinase (dCMP, dATP), Nuclear, EC 2.7.4.14
   Deoxycytidylic Acid + Deoxyadenosine Triphosphate ⇌ Deoxycytidine-5'-Diphosphate + Deoxyadenosine Diphosphate  (nucleus)
   Genes: CMPK1
   Evidence: PMID 10462544, 11912132

95. Nucleoside-Diphosphate Kinase (ATP:dADP), Nuclear, EC 2.7.4.6
   ATP + Deoxyadenosine Diphosphate ⇌ Deoxyadenosine Triphosphate + ADP  (nucleus)
   Genes: (NME2 and NME1) or (NME1 and NME2)
   Evidence: PMID 7050910
   Note: Many nucleoside diphosphates (eight described) can act as acceptors. While many ribo- and deoxyribonucleoside triphosphates can act as donors, only ATP is chosen as a donor to minimize the number of total reactions.. Presence in the nucleus